trihydroxypterocarpan dimethylallyltransferase
Rhea reaction RHEA:23184

Enzyme classification: EC 2.5.1.36, trihydroxypterocarpan dimethylallyltransferase
Equation: (6aS,11aS)-3,6a,9-trihydroxypterocarpan + dimethylallyl diphosphate = (6aS,11aS)-4-dimethylallyl-3,6a,9-trihydroxypterocarpan + diphosphate
Participants:
- (6aS,11aS)-3,6a,9-trihydroxypterocarpan [3,6,9-trihydroxypterocarpan]: CHEBI:15649; formula C15H12O5, charge 0; SMILES Oc1ccc2c(c1)OC[C@@]1(O)c3ccc(O)cc3O[C@@H]21
- dimethylallyl diphosphate [prenyl diphosphate(3−)]: CHEBI:57623; formula C5H9O7P2, charge -3; SMILES CC(C)=CCOP(=O)([O-])OP(=O)([O-])[O-]
- (6aS,11aS)-4-dimethylallyl-3,6a,9-trihydroxypterocarpan: CHEBI:50036; formula C20H20O5, charge 0; SMILES CC(C)=CCc1c(O)ccc2c1OC[C@@]1(O)c3ccc(O)cc3O[C@@H]21
- diphosphate [diphosphate(3−)]: CHEBI:33019; formula HO7P2, charge -3; SMILES O=P([O-])([O-])OP(=O)([O-])O
Reaction SMILES (left to right): [H][C@@]12OC3=CC(O)=CC=C3[C@]1(O)COC1=C2C=CC(O)=C1.CC(C)=CCOP(=O)([O-])OP(=O)([O-])[O-]>>[H][C@@]12OC3=CC(O)=CC=C3[C@]1(O)COC1=C2/C=C/C(O)=C\1CC=C(C)C.O=P([O-])([O-])OP(=O)([O-])O
Status: approved, chemically balanced.
Gene Ontology function: GO:0047292 trihydroxypterocarpan dimethylallyltransferase activity
Cross-references: MetaCyc RXN-4509; KEGG R07272

Enzymes curated in Swiss-Prot (1 proteins, 1 organisms):
- Glycine max (Soybean) (Glycine hispida): G4DT, Glycinol 4-dimethylallyltransferase (B9A1Q4; experimental; PMID:19091879)

Literature: PMID:19091879
